CooA regulon
Desulfovibrio desulfuricans G20, RegPrecise 3

Biological process: Carbon monoxide utilization
Regulator family: CRP
Regulator locus tag: Dde_3027
Regulog: CooA - Desulfovibrionales
Regulator type: Transcription factor
Size: 2 genes in 1 operons
Method: comparative genomics reconstruction; positions are relative to the first gene's start codon

Regulated operons:
- cooS-cooC. Site: TGTCAGCCAGCCGACA at -112 (score 6.1). Genes: cooS (Dde_3028): Carbon monoxide dehydrogenase CooS subunit (EC 1.2.99.2); cooC (Dde_3029): CO dehydrogenase accessory protein CooC (nickel insertion).
